Caption: Astrocytes are central to neurotransmitter turnover of glutamatergic neurones. Glutamine is replenished in astrocytes by transamination of 2-oxoglutarate drawn from the TCA cycle, producing glutamate which GS then converts to glutamine. TCA cycle function is maintained largely by carboxylation of pyruvate (provided by glucose) by cytosolic pyruvate carboxylase forming oxaloacetate. This enters the cycle after hydrogenation to malate and transport into mitochondria. Oxaloacetate is also produced from aspartate generated by the malate-aspartate shuttle and makes an essential contribution to anaplerosis. Further anaplerotic support is provided by reuptake of GABA into astrocytes and its conversion to succinate. ① SLC1A3, alias excitatory amino acid transporter 1 (EAAT1; GLAST), SLC1A2, alias excitatory amino acid transporter 2 (EAAT2, GLT1), ② SLC6A11 (GAT3), ③ Na+-amino acid cotransporters, SLC38A1 (SNAT1) and SLC38A2 (SNAT2), and Na+-amino acid cotransporters-H+ antiporters, SLC38A3 (SNAT3) and SLC38A5 (SNAT5). cAST cytoplasmic aspartate aminotransferase (alias GOT1 glutamic-oxaloacetic transaminase 1, cytoplasmic), GS glutamine synthetase, PC pyruvate carboxylase, OAA oxaloacetate, 2-oxoglut 2-oxoglutarate, cit citrate, isocit isocitrate, AcCoA acetyl CoA, LCFA long-chain fatty acids, LCFacylCoA, and C carnitine shuttle. Red lines, main route for glutamine synthess; solid blue lines, main anaplerotic pathway from glucose via pyruvate carboxylase; blue dotted lines anaplerosis from GABA via conversion to succinate
Paper: Are Hippocampal Hypoperfusion and ATP Depletion Prime Movers in the Genesis of Alzheimer’s Disease? A Review of Recent Pertinent Observations from Molecular Biology. Valerie Walker, et al. Int J Mol Sci. 2025 Aug;26(15). PMC12347683, F4
Pathway figure: Astrocytes are central to neurotransmitter turnover of glutamatergic neurones
